D-Glucurono-6,2-lactone (cpd02145) in ModelSEED biochemistry

formula C6H8O6, charge 0, mass 176.0; SMILES O=C[C@H]1OC(=O)[C@@H](O)[C@@H](O)[C@@H]1O; InChIKey JBQGSJDKHSBLDG-MBMOQRBOSA-N

KEGG C03387; MetaCyc CPD-526; ChEBI 17039

Consumed in:
- H2O + D-Glucurono-6,2-lactone => H+ + Glucuronate (rxn01082, EC 3.1.1.19)
- H2O + D-Glucurono-6,2-lactone => H+ + beta-D-Glucuronic acid (rxn15215, EC 3.1.1.19)
- H2O + D-Glucurono-6,2-lactone <=> H+ + GLUCURONATE (rxn27435, EC 3.1.1.19)